ComA regulon
Bacillus pumilus SAFR-032, RegPrecise 3

Biological process: Competence
Effector: ComP, sensor histidine kinase (ComX)
Regulator family: LuxR
Regulator locus tag: BPUM_2837
Regulog: ComA - Bacillales
Regulator type: Transcription factor
Regulation mode: activator
Size: 7 genes in 2 operons
Method: comparative genomics reconstruction; positions are relative to the first gene's start codon

Regulated operons:
Operon degQ
  Site: TTGCGGTATCACGCAC-(16)-TTTCGG at -145 (score 8.4)
  degQ (BPUM_2841): Degradation enzyme regulation protein DegQ
Operon srfAC-srfAB-srfAC-BPUM_0322-BPUM_0323-srfAD
  Site: ATTCGGCATAACGCAT-(17)-TTTCGG at -330 (score 8.8)
  srfAC (BPUM_0319): Surfactin synthetase subunit 1
  srfAB (BPUM_0320): Surfactin synthetase subunit 2
  srfAC (BPUM_0321): Surfactin synthetase subunit 3
  BPUM_0322: Nonribosomal peptide synthetase subunit
  BPUM_0323: Nonribosomal peptide synthetase subunit
  srfAD (BPUM_0324): Surfactin synthetase thioesterase subunit (EC 3.1.2.-)
